# leniolisib
Type: synthetic organic, approved drug

Targets:
1. phosphatidylinositol-4,5-bisphosphate 3-kinase catalytic subunit alpha [PIK3CA] (inhibitor, inhibition; pIC50 6.6; human)
2. phosphatidylinositol-4,5-bisphosphate 3-kinase catalytic subunit delta [PIK3CD] (inhibitor, inhibition, selective; pIC50 7.6; human)